EC 2.3.1.138: putrescine N-hydroxycinnamoyltransferase (BRENDA)
Reaction: caffeoyl-CoA + putrescine = CoA + N-caffeoylputrescine
Class: Transferases > Acyltransferases > Transferring groups other than aminoacyl groups
Synonyms: AT1, caffeoyl-CoA putrescine N-caffeoyl transferase, hydroxycinnamoyl-CoA:putrescine hydroxycinnamoyltransferase, hydroxycinnamoyl-coenzyme A:putrescine acyltransferase, PHT, putrescine hydroxycinnamoyl transferase, putrescine hydroxycinnamoyltransferase
KEGG pathways: Arginine and proline metabolism; Biosynthesis of secondary metabolites

Protein:
- Nicotiana tabacum, Solanum tuberosum [Negrel 1991, Negrel 1989, Pushpa 2014]
- TX1; Nicotiana tabacum, Nicotiana tabacum TX1 [Negrel 1992, Meurer-Grimes 1989]
- TX4; Nicotiana tabacum TX4 [Meurer-Grimes 1989]
- TX4; TX1; Nicotiana tabacum [Meurer-Grimes 1989]
- barley, after 1-4d of infection with Blumeria graminis f. sp. hordei, increased activity; Hordeum vulgare [Cowley 2002]
- AT1 (G9HTF7); Nicotiana attenuata [Onkokesung 2012]
- Os09g0544000 (Q7XXN4); Oryza sativa Japonica Group [Tanabe 2016]

Natural substrates and products:
- caffeoyl-CoA + putrescine -> CoA + N-caffeoylputrescine; Hordeum vulgare, Nicotiana tabacum, Nicotiana tabacum TX1, Nicotiana tabacum TX4, Nicotiana attenuata [Cowley 2002, Negrel 1991, Negrel 1992, Meurer-Grimes 1989, Negrel 1989, Onkokesung 2012]

Substrates and products:
- no activity with monoamines; Nicotiana tabacum, Nicotiana tabacum TX1 [Negrel 1992]
- no activity with spermidine; Nicotiana tabacum [Negrel 1991]
- substrate specificity of recombinant His-tagged AT1, overview. No activity with spermidine, spermine, or 4-coumaroyl-CoA; Nicotiana attenuata [Onkokesung 2012]
- very poor substrate: caffeoyl-CoA; Oryza sativa Japonica Group [Tanabe 2016]
- 4-coumaroyl-CoA + putrescine -> CoA + N-coumaroylputrescine; Oryza sativa Japonica Group [Tanabe 2016]
- 4-fluorocinnamoyl-CoA + putrescine -> CoA + N-4-fluorocinnamoylputrescine; Nicotiana tabacum [Negrel 1992]
- caffeoyl-CoA + cadaverine -> CoA + N-caffeoylcadaverine; Nicotiana tabacum, Nicotiana tabacum TX1, Nicotiana tabacum TX4 [Negrel 1992, Meurer-Grimes 1989, Negrel 1989]
- caffeoyl-CoA + cadaverine -> CoA + N-caffeoylcadaverine (cadaverine i.e. 1,5-pentanediamine, low activity); Nicotiana tabacum [Negrel 1991]
- caffeoyl-CoA + diaminoheptane -> CoA + N-caffeoyl-1,7-diaminoheptane (low activity); Nicotiana tabacum [Negrel 1991]
- caffeoyl-CoA + diaminohexane -> CoA + N-caffeoyl-1,6-diaminohexane (low activity); Nicotiana tabacum [Negrel 1991]
- caffeoyl-CoA + diaminopropane -> CoA + N-caffeoyl-1,3-diaminopropane; Nicotiana tabacum, Nicotiana tabacum TX1, Nicotiana tabacum TX4 [Negrel 1991, Negrel 1992, Meurer-Grimes 1989]
- caffeoyl-CoA + putrescine -> CoA + N-caffeoylputrescine (the enzyme is highly specific for putrescine and caffeoyl-CoA); Nicotiana attenuata [Onkokesung 2012]
- cinnamoyl-CoA + putrescine -> CoA + N-cinnamoylputrescine; Nicotiana tabacum, Nicotiana tabacum TX1 [Negrel 1991, Negrel 1992, Negrel 1989]
- coumaroyl-CoA + putrescine -> CoA + N-coumaroylputrescine; Nicotiana tabacum [Negrel 1992, Negrel 1989]
- feruloyl-CoA + agmatine -> CoA + N-feruloylagmatine; Oryza sativa Japonica Group [Tanabe 2016]
- feruloyl-CoA + putrescine -> CoA + N-feruloylputrescine; Nicotiana tabacum, Nicotiana tabacum TX1, Nicotiana tabacum TX4 [Negrel 1991, Negrel 1992, Meurer-Grimes 1989, Negrel 1989]
- feruloyl-CoA + putrescine -> CoA + N-feruloylputrescine (feruloyl-CoA gives 10% of the activity with caffeoyl-CoA); Nicotiana attenuata [Onkokesung 2012]
- sinapoyl-CoA + putrescine -> CoA + N-sinapoylputrescine; Nicotiana tabacum, Nicotiana tabacum TX1 [Negrel 1991, Negrel 1992, Negrel 1989]
- sinapoyl-CoA + putrescine -> CoA + N-sinapoylputrescine (low activity); Nicotiana tabacum, Nicotiana tabacum TX1, Nicotiana tabacum TX4 [Meurer-Grimes 1989]

Inhibitors (-):
- no inhibition by thiol reagents; Nicotiana tabacum [Negrel 1992]
- ammonium sulfate; Nicotiana tabacum [Negrel 1992]

KM:
- 0.0025 mM for cinnamoyl-CoA (with putrescine); Nicotiana tabacum [Negrel 1992]
- 0.003 mM for caffeoyl-CoA (pH 10.0); Nicotiana tabacum [Meurer-Grimes 1989]
- 0.01 mM for putrescine (caffeoyl-CoA with 1 mM putrescine); Nicotiana tabacum [Negrel 1989]
- 0.01 mM for putrescine (pH 10.0); Nicotiana tabacum [Meurer-Grimes 1989]
- 0.0125 mM for feruloyl-CoA (with caffeoyl-CoA); Nicotiana tabacum [Negrel 1992]
- 0.0194 mM for feruloyl-CoA (cosubstrate agmatine, pH 7.5, 30°C); Oryza sativa Japonica Group [Tanabe 2016]
- 0.024 mM for caffeoyl-CoA (with putrescine, recombinant His-tagged enzyme, pH 7.5, 30°C); Nicotiana attenuata [Onkokesung 2012]
- 0.033 mM for caffeoyl-CoA (pH 7.8); Nicotiana tabacum [Meurer-Grimes 1989]
- 0.0356 mM for feruloyl-CoA (cosubstrate putrescine, pH 7.5, 30°C); Oryza sativa Japonica Group [Tanabe 2016]
- 0.05 mM for putrescine (with 0.25 mM caffeoyl-CoA); Nicotiana tabacum [Negrel 1989]
- 0.0661 mM for putrescine (cosubstrate feruloyl-CoA, pH 7.5, 30°C); Oryza sativa Japonica Group [Tanabe 2016]
- 0.1755 mM for agmatine (cosubstrate 4-coumaroyl-CoA, pH 7.5, 30°C); Oryza sativa Japonica Group [Tanabe 2016]
- 0.1851 mM for putrescine (cosubstrate 4-coumaroyl-CoA, pH 7.5, 30°C); Oryza sativa Japonica Group [Tanabe 2016]
- 0.322 mM for agmatine (cosubstrate feruloyl-CoA, pH 7.5, 30°C); Oryza sativa Japonica Group [Tanabe 2016]
- 0.4 mM for putrescine (pH 7.8); Nicotiana tabacum [Meurer-Grimes 1989]
- 0.664 mM for putrescine (with caffeoyl-CoA, recombinant His-tagged enzyme, pH 7.5, 30°C); Nicotiana attenuata [Onkokesung 2012]

Function:
- malfunction (deregulatory effects of transcription factor MYB8 silencing on AT1 control, altered metabolite profile, overview. Silencing of acyltransferase AT1 impairs polyamine accumulation); Nicotiana attenuata [Onkokesung 2012]
- metabolism (the enzyme AT1 is involved in a branch of jasmonic acid signaling that defends Nicotiana attenuata plants against herbivores: jasmonic acid, via key transcription factor MYB8's transcriptional control of AT1 and DH29 genes, controls the entire branch of polyamine biosynthesis, overview. AT1, DH29, and CV86 contribute to distinct, but interconnected, MYB8-controlled hydroxycinnamoylputrescine and hydroxycinnamoylspermidine pools); Nicotiana attenuata [Onkokesung 2012]
- physiological function (the enzyme is responsible for caffeoylputrescine biosynthesis in tobacco); Nicotiana attenuata [Onkokesung 2012]

Expression:
- AT1 expression is controlled by the key transcription factor MYB8; Nicotiana attenuata [Onkokesung 2012]
- up-regulated (expression in leaf is highly induced upon herbivore feeding); Oryza sativa Japonica Group [Tanabe 2016]

Source tissue:
- callus (cultured); Nicotiana tabacum [Negrel 1991, Negrel 1989]
- cell culture; Nicotiana tabacum [Meurer-Grimes 1989]
- cell suspension culture; Nicotiana tabacum [Negrel 1992]
- leaf; Nicotiana attenuata, Oryza sativa Japonica Group [Onkokesung 2012, Tanabe 2016]

Variants:
- K267E (missense mutation identified in cv. Shepody, predicted to change the catalytic activity); Solanum tuberosum [Pushpa 2014]
- P101T/S368N (missense mutation identified in cv. Shepody, predicted not to change the catalytic activity); Solanum tuberosum [Pushpa 2014]
- T115M (missense mutation identified in cv. Shepody, predicted to change the catalytic activity); Solanum tuberosum [Pushpa 2014]

Subunits:
- monomer (1 * 50000, SDS-PAGE); Nicotiana tabacum [Negrel 1992]

Molecular weight:
- 45000 Da (HPLC gel filtration); Nicotiana tabacum [Negrel 1992]
- 48000 Da (gel filtration); Nicotiana tabacum [Negrel 1989]
- 50000 Da (1 * 50000, SDS-PAGE); Nicotiana tabacum [Negrel 1992]

pH optimum:
- 10 (caffeoyl-CoA, sinapoyl-CoA); Nicotiana tabacum [Meurer-Grimes 1989]
- 10.3 (feruloyl-CoA); Nicotiana tabacum [Meurer-Grimes 1989]
- 7-8; Oryza sativa Japonica Group [Tanabe 2016]
- 7.5 (assay at); Nicotiana attenuata [Onkokesung 2012]
- 8.5; Nicotiana tabacum [Negrel 1992, Negrel 1989]
- 8.8 (4-coumaroyl-CoA); Nicotiana tabacum [Meurer-Grimes 1989]

pH range:
- 7.2-10 (about 50% of activity maximum at pH 7.2 and 10); Nicotiana tabacum [Negrel 1989]
- 7.5-11 (about 50% of activity maximum at pH 7.5 and 11); Nicotiana tabacum [Negrel 1992]
- 7.8-10 (at 7.8 about 50% of activity maximum, at 10.0 activity maximum, caffeoyl-CoA + putrescine); Nicotiana tabacum [Meurer-Grimes 1989]

Temperature optimum:
- 30 °C (assay at); Nicotiana tabacum, Nicotiana attenuata [Meurer-Grimes 1989, Onkokesung 2012]

Stability:
- thawing and refreezing, 20% loss of activity; Nicotiana tabacum [Meurer-Grimes 1989]

Storage:
- -20°C, stable for 2 months; Nicotiana tabacum [Meurer-Grimes 1989]

Oxidation stability:
- rapid denaturation in absence of reducing compounds; Nicotiana tabacum [Negrel 1989]

Cloning:
- AT1 gene, DNA and amino acid sequence determination and analysis, phylogenetic analysis, expression of C-terminally His6-tagged AT1 in Escherichia coli strain BL21(DE3); Nicotiana attenuata [Onkokesung 2012]

Purification:
- recombinant C-terminally His6-tagged AT1 from Escherichia coli strain BL21(DE3) by nickel affinity chromatography and dialysis; Nicotiana attenuata [Onkokesung 2012]

Application:
- agriculture (transcript abundances of genes that catalyze the biosynthesis of hydroxycinnamic acid amides, such as 4-coumarate:CoA ligase, tyrosine decarboxylase, ornithine decarboxylase, tyramine hydroxycinnamoyl transferase, and putrescine hydroxycinnamoyl transferase, are higher in the genotypes resistant to late blight induced by Phytophthora infestans); Solanum tuberosum [Pushpa 2014]

Names used:
- AT1; Nicotiana attenuata [Onkokesung 2012]
- hydroxycinnamoyl-coenzyme A:putrescine acyltransferase; Nicotiana attenuata [Onkokesung 2012]
- Os09g0544000; Oryza sativa Japonica Group [Tanabe 2016]

References:
[Cowley 2002] Cowley, T.; Walters, D.R. Polyamine metabolism in barley reacting hypersensitively to the powdery mildew fungus Blumeria graminis f. sp. hordei (2002), Plant Cell Environ., 25, 461-468.
[Negrel 1991] Negrel, J.; Javelle, F.; Paynot, M. Separation of putrescine and spermidine hydroxycinnamoyl transferases extracted from tobacco callus (1991), Phytochemistry, 30, 1089-1092.
[Negrel 1992] Negrel, J.; Paynot, M.; Javelle, F. Purification and properties of putrescine hydroxycinnamoyl transferase from tobacco (Nicotiana tabaccum) cell suspensions (1992), Plant Physiol., 98, 1264-1269.
[Meurer-Grimes 1989] Meurer-Grimes, B.; Berlin, J.; Strack, D. Hydroxycinnamoyl-CoA:putrescine hydroxycinnamoyltransferase in tobacco cell cultures with high and low levels of caffeoylputrescine (1989), Plant Physiol., 89, 488-492.
[Negrel 1989] Negrel, J. The biosynthesis of cinnamoylputrescines in callus tissue cultures of Nicotiana tabaccum (1989), Phytochemistry, 28, 477-481.
[Onkokesung 2012] Onkokesung, N.; Gaquerel, E.; Kotkar, H.; Kaur, H.; Baldwin, I.; Galis, I. MYB8 controls inducible phenolamide levels by activating three novel hydroxycinnamoyl-coenzyme A: polyamine transferases in Nicotiana attenuata (2012), Plant Physiol., 158, 389-407.
[Pushpa 2014] Pushpa, D.; Yogendra, K.; Gunnaiah, R.; Kushalappa, A.; Murphy, A. Identification of late blight resistance-related metabolites and genes in potato through nontargeted metabolomics (2014), Plant Mol. Biol. Rep., 32, 584-595.
[Tanabe 2016] Tanabe, K.; Hojo, Y.; Shinya, T.; Galis, I. Molecular evidence for biochemical diversification of phenolamide biosynthesis in rice plants (2016), J. Integr. Plant Biol., 58, 903-913 .